Automatic matches of the figure's words to Homo sapiens gene names (unchecked): CD28, PTEN, MTOR, FOXO1, FOXO3, EZH2, FOXP3, SIRT1

Caption: Effects of metabolism on Foxp3 expression and the generation of Treg cells. There are various scenarios in which Treg cell signaling and metabolic pathways might integrate and potentially affect Foxp3 expression. One of the downstream effects of an enhancement in glycolytic metabolism is the production of metabolic intermediates that can also function as signaling molecules (1). For example, NAD+ and NADH might control Foxp3 stability via the activation of histone deacetylases such as SIRT proteins, which directly deacetylate Foxp3 in the nucleus and lead to its proteosomal degradation in the cytoplasm. Furthermore, the glycolytic enzyme enolase-1 can repress the FOXP3 splice variant containing exon 2 (E2) in human Treg cells, and its engagement in glycolysis serves as a mechanism by which glycolysis can control Foxp3 expression (2). Signaling molecules from glycolysis and mitochondrial metabolism (PEP and ROS) activate NFAT via Ca2+ mobilization during T cell activation, a process that could potentially affect Foxp3 expression in Treg cells as well (3). Activation of Foxo transcription factors and HIF-1α downstream of the PI(3)K-Akt-mTOR signaling pathway can reciprocally affect Foxp3 expression (4). Finally, the chromatin-modifying enzyme EZH2 that is crucial for the establishment of a repressive Treg cell gene program can be inhibited by specific microRNAs (such as miR-101 and miR-26a) under circumstances of glucose deprivation, which leads to Treg cell instability (5). ETC, electron-transport chain; PRC, polycomb repressive complex; IP3 and IP3R, inositol-1,3,4-trisphosphate and its receptor.
Paper: Immunometabolism of regulatory T cells. Ryan Newton, et al. Nat Immunol. 2016 May 19;17(6):618-625. PMC5006394, Figure 2
Pathway figure: Metabolism on Foxp3 expression and the generation of Treg cells
